MNXR141012: TRANS-RXN-204.ce

Reaction: PMF (MNXM01) [side 1] + 9-ribosyl-trans-zeatin (MNXM2871) [side 1] = PMF (MNXM01) [side 2] + 9-ribosyl-trans-zeatin (MNXM2871) [side 2]
Mass and charge balanced. Transport between compartments.

The same reaction in each source database:
- MetaCyc TRANS-RXN-204: trans-zeatin riboside [outside] + H+ [outside] => trans-zeatin riboside [inside] + H+ [inside]
- ModelSEED rxn27358 (TRANS-RXN-204.ce): H+ [outside] + trans-Zeatin riboside [outside] = H+ [inside] + trans-Zeatin riboside [inside]
